MNXR103047: PNCDC 1

Reaction: CO2 (MNXM13) + (R)-pantetheine (MNXM727034) = H(+) (MNXM1) + N-[(R)-pantothenoyl]-L-cysteine (MNXM3059)
Mass and charge balanced.
Compounds:
- CO2 (MNXM13; chebi:16526), CO2, charge 0, SMILES O=C=O
- (R)-pantetheine (MNXM727034; chebi:16753), C11H22N2O4S, charge 0, SMILES CC(C)(CO)[C@@H](O)C(=O)NCCC(=O)NCCS
- H(+) (MNXM1; mnx:PROTON), H, charge 1, SMILES [H+]
- N-[(R)-pantothenoyl]-L-cysteine (MNXM3059; chebi:58480), C12H21N2O6S, charge -1, SMILES CC(C)(CO)[C@@H](O)C(=O)NCCC(=O)N[C@@H](CS)C(=O)[O-]
EC numbers: 4.1.1.30 (pantothenoylcysteine decarboxylase)

The same reaction in each source database:
- BiGG PNCDC: CO2 CO2 + Pantetheine = H+ + N-Pantothenoylcysteine
- BiGG PNCDC_1 (PNCDC 1): CO2 CO2 + Pantetheine = 2 H+ + N-Pantothenoylcysteine
- BiGG r0580 (N-((R)-Pantothenoyl)-L-cysteine carboxy-lyase Pantothenate and CoA biosynthesis): CO2 CO2 + Pantetheine = H+ + N-[(R)-pantothenoyl]-L-cysteinate
- KEGG R02972 (N-((R)-pantothenoyl)-L-cysteine carboxy-lyase): N-((R)-Pantothenoyl)-L-cysteine <=> Pantetheine + CO2
- MetaCyc PANTOTHENOYLCYSTEINE-DECARBOXYLASE-RXN: H+ + N-[(R)-pantothenoyl]-L-cysteine => pantetheine + CO2
- Rhea 15077: N-[(R)-pantothenoyl]-L-cysteine + H(+) = (R)-pantetheine + CO2
- ModelSEED rxn02129 (N-((R)-Pantothenoyl)-L-cysteine carboxy-lyase; R02972): H+ + N-Pantothenoylcysteine = CO2 + Pantetheine
- ModelSEED rxn20504 (pantothenylcysteine decarboxylase; N-[(R)-pantothenoyl]-L-cysteine carboxy-lyase; N-[(R)-pantothenoyl]-L-cysteine carboxy-lyase (pantetheine-forming); PANTOTHENOYLCYSTEINE-DECARBOXYLASE-RXN.c; pantothenoylcysteine decarboxylase): H+ + D-Pantothenoyl-L-cysteine = CO2 + Pantetheine
- VMH r0580: h + N-[(R)-pantothenoyl]-L-cysteinate => Carbon dioxide + pantetheine
